EC 3.2.2.22: rRNA N-glycosylase (BRENDA) (part 10 of 11)
Reaction: hydrolysis of the N-glycosylic bond at A-4324 in 28S rRNA from rat ribosomes

Protein in Luffa aegyptiaca: studied in [Li 2003]; Q00465 [Wei 2023]
Natural substrates and products in Luffa aegyptiaca: rRNA + H2O -> ? [Li 2003]
Function in Luffa aegyptiaca: physiological function (heterologous expression in Nicotiana benthamiana decreases delays the infection stage of tobacco mosaic virus, alleviates oxidative damage and activates the antioxidant pathway as well as defense-associated gene expression) [Wei 2023]
Localisation in Luffa aegyptiaca: plasma membrane [Wei 2023]
Source tissue in Luffa aegyptiaca: seed [Li 2003]
Subunits in Luffa aegyptiaca: polymer [Li 2003]
Molecular weight in Luffa aegyptiaca: 5226 Da (MALDI-TOF MS analysis) [Li 2003]; 6000 Da (SDS-PAGE) [Li 2003]; 21000 Da (gel filtration) [Li 2003]
Cloning in Luffa aegyptiaca: cDNA cloned and deduced amino acid sequence determined [Li 2003]
Application in Luffa aegyptiaca: medicine (RIP proteins display a variety of activities in addition to rRNA N-glycosidase activity, antiviral, antifungal, apoptosis-inducing, antitumor, immunosuppressive, and HIV-1 integrase inhibitory activity, because of their translational inhibitory activity and other pharmacological properties, they have been regarded as having great potential for use as selective cell-killing agents) [Li 2003]
Names used in Luffa aegyptiaca: luffin P1 [Li 2003]; luffin-alpha [Wei 2023]

Protein in Spinacia oleracea: Q8VWY2 (isozyme SoRIP1) [Kawade 2009]
Function in Spinacia oleracea: physiological function (the isozymes have different functions, one being related to embryonic development and the other to embryo defense) [Kawade 2009]
Expression in Spinacia oleracea: up-regulated (isozyme expression in leaves is induced by salicylic acid) [Kawade 2009]
Source tissue in Spinacia oleracea: embryo (SoRIP1 and SoRIP2 are differentially expressed in a development-dependent manner during spinach somatic embryogenesis. SoRIP1 accumulates in the peripheral region of the immature embryo, with weaker expression in internal cells) [Kawade 2009]; fruit (SoRIP1 is highly expressed in the early immature fruits. During fruit development, the expression of SoRIP2 is low) [Kawade 2009]; leaf (SoRIP1 and SoRIP2) [Kawade 2009]; no isozyme expressionin dry fruits [Kawade 2009]; root (SoRIP1) [Kawade 2009]
Subunits in Spinacia oleracea: the 5'-flanking regions of the isozymes contains functional motifs involved in e.g. plant defense in SoRIP2 and with functions related to embryonic development in SoRIP1, overview [Kawade 2009]
Cloning in Spinacia oleracea: SoRIP1 and SoRIP2, DNA and amino acid sequence determination and analysis, phylogenetic analysis [Kawade 2009]
Names used in Spinacia oleracea: ribosome-inactivating protein [Kawade 2009]; RIP [Kawade 2009]; SoRIP1 [Kawade 2009]; SoRIP2 [Kawade 2009]

Protein in Cinnamomum parthenoxylon: camphor tree [Li 1996]
Natural substrates and products in Cinnamomum parthenoxylon: rRNA + H2O -> ? [Li 1996]
Substrates and products in Cinnamomum parthenoxylon: damages eukaryotic ribosomes by cleaving the N-glycosidic bond at A4324 of the 28 S rRNA [Li 1996]; rRNA + H2O -> ? (cleaves the N-glycosidic bond and removes adenine at A-4324 in 28 S rRNA when intact rat ribosomes are the substrate, cleaves the same N-glycosidic bond in naked 28 S rRNA) [Li 1996]
Specific activity in Cinnamomum parthenoxylon: specific activity 0.0215 units/mg, 1 unit is the amount of protein necessary to inhibit protein synthesis by 50% in 0.1 ml [Li 1996]
Source tissue in Cinnamomum parthenoxylon: seed [Li 1996]
Post-translational modification in Cinnamomum parthenoxylon: glycoprotein (porrectin) [Li 1996]
Subunits in Cinnamomum parthenoxylon: dimer (1 * 30500 + 1 * 33500, A-chain and B-chain, SDS-PAGE) [Li 1996]
Molecular weight in Cinnamomum parthenoxylon: 30500 Da (1 * 30500 + 1 * 33500, A-chain and B-chain, SDS-PAGE) [Li 1996]; 33500 Da (1 * 30500 + 1 * 33500, A-chain and B-chain, SDS-PAGE) [Li 1996]; 58000 Da (gel filtration) [Li 1996]; 64500 Da [Li 1996]
Names used in Cinnamomum parthenoxylon: porrectin [Li 1996]

Protein in Adenia digitata: studied in [Yamasaki 2004, Stirpe 2004]
Reaction and mechanism in Adenia digitata: A4324 in 28S rRNA + H2O = deadenylated 28S rRNA + adenine (catalytic mechanism) [Stirpe 2004]
Natural substrates and products in Adenia digitata: the cytotoxic enzyme inhibits protein synthesis by inactivation of ribosomes in target cells, e.g. Caco-2 and Vero cells [Yamasaki 2004]; large rRNA + H2O -> ? (the enzyme highly inhibits protein synthesis by ribosome inactivation via depurination of rRNA at a specific site) [Stirpe 2004]; the enzyme inhibits protein synthesis of the targeted cells and is highly cytotoxic, high doses of modeccin are lethal e.g. in rats, retrograde transport of modeccin when injected in the central nervous system of mice [Stirpe 2004]
Localisation in Adenia digitata: extracellular (the enzyme enters target cells via its cell surface receptor) [Yamasaki 2004]
Source tissue in Adenia digitata: commercial preparation [Yamasaki 2004]
Subunits in Adenia digitata: dimer ((alphabeta) structure) [Yamasaki 2004]; dimer (subunit A and subunit B connected by a disulfide bridge) [Stirpe 2004]
Names used in Adenia digitata: modeccin [Yamasaki 2004, Stirpe 2004]; RNA N-glycosidase [Yamasaki 2004]; type II ribosome-inactivating protein [Yamasaki 2004, Stirpe 2004]; type 2 RIP [Stirpe 2004]

Protein in Dianthus caryophyllus: studied in [Hartley 2004, Lubelli 2006]; P24476 [Weng 2018]
Substrates and products in Dianthus caryophyllus: the enzyme shows polynucleotide:adenosine glycosidase, PAGase, activity [Hartley 2004]
Source tissue in Dianthus caryophyllus: leaf (dianthin 30 and dianthin 32) [Hartley 2004]
Application in Dianthus caryophyllus: analysis (sensitive immuno-polymerase chain reaction assay for detection of ribosome-inactivating proteins, limit of detection is about 10 fg/ml of dianthin or ricin, and the test can be applied to human serum) [Lubelli 2006]; analysis (simple and cost effective N-glycosidase assay based on the direct determination of the released adenine by thin-layer chromatography and TLC-densitometry. An adenine based single stranded oligonucleotide is used as substrate. The released adenine is quantified on silica glass plates by UV absorbance at 260 nm) [Weng 2018]
Names used in Dianthus caryophyllus: dianthin 30 [Hartley 2004]; dianthin 32 [Hartley 2004]; type I ribosome-inactivating protein [Hartley 2004]; type I RIP [Hartley 2004]; antiviral protein DAP-30 [Weng 2018]; dianthin-30 [Weng 2018]

Protein in Chenopodium album: studied in [Park 2004b]
Natural substrates and products in Chenopodium album: CAP30 exhibits antibacterial activity and is induced in case of infection or wounding [Park 2004b]
Substrates and products in Chenopodium album: 28S rRNA + H2O -> ? (from ribosomes of Chenopodium, tomato and tobacco leaves, depurination of the large rRNA) [Park 2004b]
Metals and ions in Chenopodium album: Mg2+ [Park 2004b]
Activators (+) in Chenopodium album: expression analysis after infection with tobacco mosaic virus or wounding, the enzyme is induced [Park 2004b]
Source tissue in Chenopodium album: leaf [Park 2004b]
pH optimum in Chenopodium album: 7.6 (assay at) [Park 2004b]
Temperature optimum in Chenopodium album: 30 °C (assay at) [Park 2004b]
Cloning in Chenopodium album: CAP30, DNA library construction, DNA and amino acid sequence determination and analysis, expression analysis after infection with tobacco mosaic virus or wounding, expression of His-tagged CAP30 in Escherichia coli strain M15 from two different expression vectors [Park 2004b]
Names used in Chenopodium album: CAP30 [Park 2004b]; single-chain ribosome-inactivating protein [Park 2004b]; type I ribosome-inactivating protein [Park 2004b]

Protein in Bougainvillea x buttiana: Q4U473 [Choudhary 2008]
Substrates and products in Bougainvillea x buttiana: rRNA + H2O -> ? (activitiy test with ribosomes isolated from Nicotiana tabacum leaves, antiviral activity tested with Nicotiana glutinosa leaves treated with enzyme and subsequently with tobacco mosaic virus) [Choudhary 2008]
Specific activity in Bougainvillea x buttiana: 84% inhibition of tobacco mosaic virus on Nicotiana glutinosa leaves, determined by comparing lesions on BBAP1 treated with untreated leaves as control [Choudhary 2008]
Source tissue in Bougainvillea x buttiana: leaf [Choudhary 2008]
Molecular weight in Bougainvillea x buttiana: 35000 Da (SDS-PAGE, recombinant BBAP1 cleaved off the fusion protein) [Choudhary 2008]; 35490 Da (calculated value of 319 amino acids of BBAP1, signal peptide sequence of 36 amino acids of 3.89 kDa at N-terminus) [Choudhary 2008]; 42500 Da (SDS-PAGE, maltose-binding protein as partial degradation product of fusion protein) [Choudhary 2008]; 78000 Da (SDS-PAGE, recombinant fusion protein of BBAP1 and maltose-binding protein) [Choudhary 2008]
Cloning in Bougainvillea x buttiana: Escherichia coli strain DH5alpha with pDrive vector for cloning and strain TB1 with expression vector pMAL-c2X for expression [Choudhary 2008]
Purification in Bougainvillea x buttiana: affinity column chromatography with a 10 x 2.5 cm column packed with amylose resin specific for maltose-binding protein, eluted pure protein cleaved and dialyzed against 20 mM sodium acetate, pH 5.2, with 0.01% sodium azide, loaded to Sephadex G-100 column [Choudhary 2008]
Names used in Bougainvillea x buttiana: BBAP1 [Choudhary 2008]; Bougainvillea xbuttiana antiviral protein 1 [Choudhary 2008]

Protein in Sambucus racemosa subsp. sieboldiana: japanese elderberry [Rojo 1997]
Natural substrates and products in Sambucus racemosa subsp. sieboldiana: rRNA + H2O -> ? [Rojo 1997]
Specific activity in Sambucus racemosa subsp. sieboldiana: specific activity 0.00111 U mg-1, 1 unit is the amount of enzyme required for 50% inhibition of protein synthesis in 1 ml [Rojo 1997]
Source tissue in Sambucus racemosa subsp. sieboldiana: bark [Rojo 1997]
Subunits in Sambucus racemosa subsp. sieboldiana: dimer (1 * 27000 + 1 * 33000, SDS-PAGE) [Rojo 1997]
Molecular weight in Sambucus racemosa subsp. sieboldiana: 27000 Da (1 * 27000 + 1 * 33000, SDS-PAGE) [Rojo 1997]; 33000 Da (1 * 27000 + 1 * 33000, SDS-PAGE) [Rojo 1997]; 59400 Da (time-of-flight mass spectrometry) [Rojo 1997]; 61000 Da (gel filtration) [Rojo 1997]
Cloning in Sambucus racemosa subsp. sieboldiana: cDNA cloning [Rojo 1997]
Names used in Sambucus racemosa subsp. sieboldiana: sieboldin-b [Rojo 1997]

Protein in Pisum sativum: garden pea, var. arvense Poir [Lam 1998]
Natural substrates and products in Pisum sativum: rRNA + H2O -> ? [Lam 1998]
Substrates and products in Pisum sativum: activity toward tRNA [Lam 1998]; supercoiled double-stranded DNA + H2O -> nicked and linear forms of DNA [Lam 1998]
Specific activity in Pisum sativum: specific activity 10000 U/mg, 1 unit is the concentration of protein in mg/ml inhibiting protein synthesis by 50% [Lam 1998]
Source tissue in Pisum sativum: seed [Lam 1998]
Molecular weight in Pisum sativum: 18700 Da (beta-pisavin, gel filtration) [Lam 1998]; 20500 Da (alpha-pisavin, gel filtration) [Lam 1998]
pI in Pisum sativum: 9.3 (isoelectric focusing, pI similar to trichosanthin significantly higher than 9.3, out of the range of pI standards) [Lam 1998]
Names used in Pisum sativum: alpha-pisavin [Lam 1998]; beta-pisavin [Lam 1998]

Protein in Trichosanthes anguina: snake gourds [Chow 1999]
Natural substrates and products in Trichosanthes anguina: rRNA + H2O -> ? [Chow 1999]
Substrates and products in Trichosanthes anguina: rRNA + H2O -> ? (cleaves the N-glycosidic bond and removes adenine at A-4324 in 28 S rRNA when intact rat ribosomes are the substrate, cleaves the same N-glycosidic bond in naked 28 S rRNA) [Chow 1999]
Specific activity in Trichosanthes anguina: specific activity 14800000 units, 1 unit the amount of enzyme necessary to inhibit protein synthesis by 50% in 1 ml rabbit reticulocyte lysate [Chow 1999]
Source tissue in Trichosanthes anguina: seed [Chow 1999]
Post-translational modification in Trichosanthes anguina: glycoprotein [Chow 1999]
Molecular weight in Trichosanthes anguina: 35000 Da (SDS-PAGE) [Chow 1999]
pI in Trichosanthes anguina: 9.1 [Chow 1999]
Cloning in Trichosanthes anguina: cDNA cloned and transformed into Escherichia coli JM109 [Chow 1999]
Application in Trichosanthes anguina: medicine (trichoanguin examined for preparation of immunotoxins, with a great potential for application as an effective chemotherapeutic agent for the treatment of various cancers or AIDS) [Chow 1999]
Names used in Trichosanthes anguina: trichoanguin [Chow 1999]

Protein in Adenia stenodactyla: studied in [Tosi 2010]
Natural substrates and products in Adenia stenodactyla: ribosome-inactivating proteins, RIPs, are specific RNA N-glycosidases and inhibit protein synthesis and induce cell death by removing a single adenine from a specific rRNA loop. Type 1 RIPs are single-chain enzymes with N-glycosidase activity. Type 2 RIPs contain two chains A and B linked by a disulfide bond. The A chain has RIP enzymatic activity, whereas the B chain shows lectin activity and is able to bind to glycosylated receptors on the cell surface. Stenodactylin is a type 2 RIP [Tosi 2010]
Function in Adenia stenodactyla: the toxicity of RIPs to cells and consequently to animals is highly variable and depends on their structure: in general, type 1 RIPs have a lower toxicity than type 2 RIPs [Tosi 2010]
Source tissue in Adenia stenodactyla: stem [Tosi 2010]
Crystal structure in Adenia stenodactyla: purified native stenodactylin, sitting drop vapour diffusion technique, mixing of 0.004 ml of 1.4-1.5 M sodium malonate, pH 6.8-7.5, reservoir solution with 0.004 ml of protein solution containing with 5.76 mg/ml protein in 5 mM sodium phosphate buffer, pH 7.0, 0.14 M NaCl and 4 mM galactose, equilibration against 0.75 ml of reservoir solution, 20°C, 3 weeks, X-ray diffraction structure determination and analysis at 2.15 A resolution [Tosi 2010]
Purification in Adenia stenodactyla: native enzyme by ammonium sulfate fractionation and gel filtration [Tosi 2010]
Names used in Adenia stenodactyla: ribosome-inactivating protein [Tosi 2010]; RIP [Tosi 2010]; RNA N-glycosidase [Tosi 2010]; stenodactylin [Tosi 2010]; type 2RIP [Tosi 2010]

Protein in Gypsophila vaccaria: studied in [Xu 2000, Bolognesi 1995]
Natural substrates and products in Gypsophila vaccaria: rRNA + H2O -> ? [Xu 2000, Bolognesi 1995]
Substrates and products in Gypsophila vaccaria: inhibits protein synthesis by a rabbit-reticulocyte lysate, smaller effect on poly(U)-directed phenylalanine polymerisation by rat liver ribosomes and on protein synthesis by various cell lines [Bolognesi 1995]; damages eukaryotic ribosomes by cleaving the N-glycosidic bond at A4324 of the 28 S rRNA [Bolognesi 1995]
Specific activity in Gypsophila vaccaria: specific activity 401600 U/mg, I U is the amount of enzyme causing 50% inhibition in 1 ml of rabbit-reticulocyte lysate [Bolognesi 1995]
Source tissue in Gypsophila vaccaria: seed [Bolognesi 1995]
Subunits in Gypsophila vaccaria: monomer (1 * 27700, SDS-PAGE) [Bolognesi 1995]
Molecular weight in Gypsophila vaccaria: 27700 Da (1 * 27700, SDS-PAGE) [Bolognesi 1995]; 28000 Da (gel filtration) [Bolognesi 1995]
pI in Gypsophila vaccaria: pI greater than 9.5 [Bolognesi 1995]

Protein in Siraitia grosvenorii: Luo Han Guo meaning monk's fruit, also known as Siratia grosvenorii [Tsang 2001]
Natural substrates and products in Siraitia grosvenorii: rRNA + H2O -> ? (physiological role of RIPs in plants may be to defense against pathogens) [Tsang 2001]
Substrates and products in Siraitia grosvenorii: acts catalytically on tRNA [Tsang 2001]; rRNA + H2O -> ? [Tsang 2001]
Specific activity in Siraitia grosvenorii: specific activity 120337 unit/mg, 1 unit is the amount of protein required to inhibit protein synthesis by 50% in 1 ml [Tsang 2001]
Source tissue in Siraitia grosvenorii: seed [Tsang 2001]
Molecular weight in Siraitia grosvenorii: 27700 Da (gel filtration) [Tsang 2001]
pI in Siraitia grosvenorii: 9 [Tsang 2001]
Application in Siraitia grosvenorii: medicine (chinese medicinal herb capable of removing phlegm and treating cough) [Tsang 2001]
Names used in Siraitia grosvenorii: momorgrosvin [Tsang 2001]

Protein in Triticum aestivum: studied in [Hartley 2004]
Substrates and products in Triticum aestivum: the enzyme shows polynucleotide:adenosine glycosidase, PAGase, activity [Hartley 2004]
Source tissue in Triticum aestivum: leaf (tritin-L) [Hartley 2004]; seed (tritin-S) [Hartley 2004]
Names used in Triticum aestivum: PAGase [Hartley 2004]; polynucleotide:adenosine glycosidase [Hartley 2004]; tritin-L [Hartley 2004]; tritin-S [Hartley 2004]; type I ribosome-inactivating protein [Hartley 2004]; type I RIP [Hartley 2004]

Protein in Hypsizygus marmoreus: mushroom, comparison with ribosome inhibitory proteins of bitter gourd, hairy gourd, ridge gourd, garden pea, Flammulina velutipes (mushroom with velutin) [Wong 2008]
Natural substrates and products in Hypsizygus marmoreus: 28S rRNA + H2O -> 28S rRNA fragment + ? (depurination at A4324, removal of adenine from rRNA, inactivating ribosomal function in translation) [Wong 2008]
Specific activity in Hypsizygus marmoreus: marmorin inhibits proliferation of hepatoma Hep G2 cells (IC50 = 0.00015 mM), breast cancer MCF-7 cells (IC50 = 0.005 mM), HIV-1 reverse transcriptase activity (IC50 = 0.03 mM), and translation in the rabbit reticulocyte lysate system (IC50 = 0.0000007 mM), no inhibitory action on embryonic liver WRL-68 cells, no antifungal, mitogenic/antimitogenic, protease, protease inhibitory, RNase, and nitric oxide-inducing activities [Wong 2008]
Source tissue in Hypsizygus marmoreus: mushroom body (fresh fruiting) [Wong 2008]
Subunits in Hypsizygus marmoreus: monomer (1 * 10000, SDS-PAGE) [Wong 2008]
Molecular weight in Hypsizygus marmoreus: 9567 Da (MALDI-TOF MS, SDS-PAGE) [Wong 2008]; 10000 Da (1 * 10000, SDS-PAGE) [Wong 2008]
Purification in Hypsizygus marmoreus: centrifugation of homogenized fruiting bodies followed by ion exchange chromatography on a diethylaminoethyl-cellulose column in 10 mM Tris-HCl buffer, pH 7, Affi-gel blue gel column chromatography of unabsorbed protein fraction (with translation-inhibiting activity) in 10 mM Tris-HCl buffer, pH 7 yields bound marmorin [Wong 2008]
Names used in Hypsizygus marmoreus: marmorin [Wong 2008]; ribosome inactivating protein [Wong 2008]

Protein in Saponaria ocymoides: studied in [Xu 2000, Bolognesi 1995]
Natural substrates and products in Saponaria ocymoides: rRNA + H2O -> ? [Xu 2000, Bolognesi 1995]
Substrates and products in Saponaria ocymoides: inhibits protein synthesis by a rabbit-reticulocyte lysate, smaller effect on poly(U)-directed phenylalanine polymerisation by rat liver ribosomes and on protein synthesis by various cell lines [Bolognesi 1995]; damages eukaryotic ribosomes by cleaving the N-glycosidic bond at A4324 of the 28 S rRNA [Bolognesi 1995]
Specific activity in Saponaria ocymoides: specific activity 740700 U/mg, 1 U is the amount of enzyme causing 50% inhibition in 1 ml of rabbit-reticulocyte lysate [Bolognesi 1995]
Source tissue in Saponaria ocymoides: seed [Bolognesi 1995]
Subunits in Saponaria ocymoides: monomer (1 * 30200, SDS-PAGE) [Bolognesi 1995]
Molecular weight in Saponaria ocymoides: 30200 Da (gel filtration) [Bolognesi 1995]
pI in Saponaria ocymoides: pI greater than 9.5 [Bolognesi 1995]

Protein in Gypsophila elegans: studied in [Yoshinari 1997]
Natural substrates and products in Gypsophila elegans: rRNA + H2O -> ? [Yoshinari 1997]
Substrates and products in Gypsophila elegans: rRNA + H2O -> ? (cleaves the N-glycosidic bond and removes adenine at A-4324 in 28 S rRNA when intact rat ribosomes are the substrate, cleaves the same N-glycosidic bond in naked 28 S rRNA) [Yoshinari 1997]
Specific activity in Gypsophila elegans: specific activity 17941000 units/mg, 1 unit is the amount that will cause 50% depurination in 0.05 ml [Yoshinari 1997]
Localisation in Gypsophila elegans: cytoplasm (distributed within vacuoles) [Yoshinari 1997]
Source tissue in Gypsophila elegans: leaf (intercellular space) [Yoshinari 1997]
Molecular weight in Gypsophila elegans: 28000 Da (gel filtration) [Yoshinari 1997]
pI in Gypsophila elegans: 10.1 (isoelectric focusing) [Yoshinari 1997]
Names used in Gypsophila elegans: gysophilin [Yoshinari 1997]

Protein in Benincasa hispida: hairy melon, var. chieh-qua [Ng 2002]
Natural substrates and products in Benincasa hispida: rRNA + H2O -> ? [Ng 2002]
Specific activity in Benincasa hispida: specific activity 285714000 U/mg, 1 unit is the amount of protein (nanogram/milliliter) inhibiting protein synthesis by 50% [Ng 2002]
Source tissue in Benincasa hispida: seed [Ng 2002]
Subunits in Benincasa hispida: dimer (1 * 21000, SDS-PAGE) [Ng 2002]
Molecular weight in Benincasa hispida: 21000 Da (gel filtration) [Ng 2002]
Storage in Benincasa hispida: -20°C, purified protein is stable for months [Ng 2002]
Application in Benincasa hispida: medicine (antifungal activity toward Physalospora piricola, Mycosphaerella arachidicola, Fusarium oxysporum, and Coprinus comatus) [Ng 2002]
Names used in Benincasa hispida: hispin [Ng 2002]

Protein in Trichosanthes kirilowii var. japonica: studied in [Kondo 2004]
Substrates and products in Trichosanthes kirilowii var. japonica: rRNA + H2O -> ? (rat ribosomes, depurination at a single adenine residue of the conserved sarcin-ricin loop of eukaryotic large rRNA) [Kondo 2004]
Source tissue in Trichosanthes kirilowii var. japonica: tuberous root [Kondo 2004]
Variants in Trichosanthes kirilowii var. japonica: construction of karasurin-A mutants with N- or C-terminal deletion showing no or highly decreased catalytic activity as well as reduced antigenicity, overview [Kondo 2004]
Cloning in Trichosanthes kirilowii var. japonica: expression of wild-type and mutant karasurin-A in Escherichia coli as maltose-binding protein fusion proteins [Kondo 2004]
Names used in Trichosanthes kirilowii var. japonica: karasurin-A [Kondo 2004]; RNA N-glycosidase [Kondo 2004]; type I ribosome-inactivating protein [Kondo 2004]; type I RIP [Kondo 2004]

Protein in Streptomyces coelicolor: gene ripsc [Reyes 2010]
Natural substrates and products in Streptomyces coelicolor: the enzyme displays N-glycosidase activity causing specific rRNA depurination. It has antifungal and cytotoxic effects and inhibits cell growth, overview [Reyes 2010]
Substrates and products in Streptomyces coelicolor: the enzyme displays N-glycosidase activity causing specific rRNA depurination. Purified RIPsc protein displays strong protein translation inhibitory activity [Reyes 2010]
Cloning in Streptomyces coelicolor: gene ripsc, DNA and amino acid sequence determination and analysis, subcloning in Escherichia coli strain TG1, functional expression of Hi6-tagged enzyme in Escherichia coli strain BL21(DE3) as recombinant protein of about 30 kDa in inclusion bodies. Expression in Streptomyces lividans and Escherichia coli, RIPsc overproduction results in dramatic decrease of the growth rate. In addition, intracellular production is deleterious for Saccharomyces cerevisiae. Detailed overview [Reyes 2010]
Purification in Streptomyces coelicolor: recombinant functional His6-tagged enzyme, solubilized from Escherichia coli inclusion bodies, by nickel affinity chromatography and gel filtration [Reyes 2010]
Renaturation in Streptomyces coelicolor: recombinant functional His6-tagged enzyme from Escherichia coli inclusion bodies, method, overview [Reyes 2010]
Names used in Streptomyces coelicolor: RIP [Reyes 2010]; SCO7092 [Reyes 2010]; type I ribosome-inactivating protein [Reyes 2010]

Protein in Saccharolobus solfataricus: studied in [Raimo 1998]
Natural substrates and products in Saccharolobus solfataricus: adenosine in rRNA + H2O -> deadenylated rRNA + adenine (rRNA is depurinated thus producing inactive ribosomes and inhibition protein synthesis probably due to the lack of the interaction between depurinated ribosomes and elongation factor 2) [Raimo 1998]
Substrates and products in Saccharolobus solfataricus: adenosine in rRNA + H2O -> deadenylated rRNA + adenine [Raimo 1998]
Function in Saccharolobus solfataricus: physiological function (rRNA is depurinated thus producing inactive ribosomes and inhibition protein synthesis) [Raimo 1998]
pH optimum in Saccharolobus solfataricus: 7.8 (assay at) [Raimo 1998]
Temperature optimum in Saccharolobus solfataricus: 25 °C (assay at) [Raimo 1998]
Names used in Saccharolobus solfataricus: polynucleotide:adenosine glycosylase [Raimo 1998]; RIP [Raimo 1998]; type 1 ribosome-inactivating protein [Raimo 1998]

Protein in Abelmoschus esculentus: abelesculin [Kondo 2007]
Substrates and products in Abelmoschus esculentus: 28S rRNA + H2O -> ? (source: rat liver, depurination of residue A4324, 50% cleavage at 62.8 pM) [Kondo 2007]
Source tissue in Abelmoschus esculentus: seed [Kondo 2007]
Subunits in Abelmoschus esculentus: x * 30000, SDS-PAGE [Kondo 2007]
Molecular weight in Abelmoschus esculentus: 30000 Da (x * 30000, SDS-PAGE) [Kondo 2007]
pI in Abelmoschus esculentus: 10.1 (above, isoelectric focusing) [Kondo 2007]
Storage in Abelmoschus esculentus: -20°C, stable for at least 6 months, retains activity upon freeze-thawing [Kondo 2007]
Names used in Abelmoschus esculentus: abelesculin [Kondo 2007]

Protein in Trichosanthes lepiniate: studied in [Chen 1999]
Natural substrates and products in Trichosanthes lepiniate: rRNA + H2O -> ? [Chen 1999]
Source tissue in Trichosanthes lepiniate: root (root tuber) [Chen 1999]
Molecular weight in Trichosanthes lepiniate: 24670 Da (electrospray ionization mass spectroscopy) [Chen 1999]
pI in Trichosanthes lepiniate: 5.8 (isoelectric focusing gel electrophoresis) [Chen 1999]
Application in Trichosanthes lepiniate: medicine (TCS used as abortifacient in China) [Chen 1999]
Names used in Trichosanthes lepiniate: trichomaglin [Chen 1999]

References:
[Xu 2000] Xu, Y.Z.; Liu, W.Y. Effects of the active aldehyde group generated by RNA N-glycosidase in the sarcin/ricin domain of rat 28S ribosomal RNA on peptide elongation (2000), Biol. Chem., 381, 113-119.
[Bolognesi 1995] Bolognesi, A.; Olivieri, F.; Battelli, M.G.; Barbieri, L.; Falasca, A.I.; Parente, A.; Del Vecchio Blanco, F.; Stirpe, F. Ribosome-inactivating proteins (RNA N-glycosidases) from the seeds of Saponaria ocymoides and Vaccaria pyramidata (1995), Eur. J. Biochem., 228, 935-940.
[Li 1996] Li, X.d.; Liu, W.y.; Niu, C.I. Purification of a new ribosome-inactivating protein from the seeds of Cinnamomum porrectum and characterization of the RNA N-glycosidase activity of the toxic protein (1996), Biol. Chem., 377, 825-831.
[Rojo 1997] Rojo, M.A.; Yato, M.; Ishii-Minami, N.; Minami, E.; Kaku, H.; Citores, L.; Girbes, T.; Shibuya, N. Isolation, cDNA cloning, biological properties, and carbohydrate binding specificity of sieboldin-b, a type II ribosome-inactivating protein from the bark of Japanese elderberry (Sambucus sieboldiana) (1997), Arch. Biochem. Biophys., 340, 185-194.
[Yoshinari 1997] Yoshinari, S.; Koresawa, S.; Yokota, S.; Sawamoto, H.; Tamura, M.; Endo, Y. Gypsophilin, a new type 1 ribosome-inactivating protein from Gypsophila elegans: purification, enzymic characterization, and subcellular localization (1997), Biosci. Biotechnol. Biochem., 61, 324-331.
[Lam 1998] Lam, S.S.L.; Wang, H.; Ng, T.B. Purification and characterization of novel ribosome inactivating proteins, alpha- and beta-pisavins, from seeds of the garden pea Pisum sativum (1998), Biochem. Biophys. Res. Commun., 253, 135-142.
[Chen 1999] Chen, R.; Xu, Y.z.; Wu, J.; Pu, Z.; Jin, S.w.; Liu, W.y.; Xia, Z.x. Purification and characterization of trichomaglin: a novel ribosome-inactivating protein with abortifacient activity (1999), Biochem. Mol. Biol. Int., 47, 185-193.
[Chow 1999] Chow, L.P.; Chou, M.H.; Ho, C.Y.; Chuang, C.C.; Pan, F.M.; Wu, S.H.; Lin, J.Y. Purification, characterization and molecular cloning of trichoanguin, a novel type I ribosome-inactivating protein from the seeds of Trichosanthes anguina (1999), Biochem. J., 328, 211-219.
[Tsang 2001] Tsang, K.Y.; Ng, T.B. Isolation and characterization of a new ribosome inactivating protein, momorgrosvin, from seeds of the monk's fruit Momordica grosvenorii (2001), Life Sci., 68, 773-784.
[Ng 2002] Ng, T.B.; Parkash, A. Hispin, a novel ribosome inactivating protein with antifungal activity from hairy melon seeds (2002), Protein Expr. Purif., 26, 211-217.
[Li 2003] Li, F.; Yang, X.x.; Xia, H.c.; Zeng, R.; Hu, W.g.; Li, Z.; Zhang, Z.c. Purification and characterization of Luffin P1, a ribosome-inactivating peptide from the seeds of Luffa cylindrica (2003), Peptides, 24, 799-805.
[Yamasaki 2004] Yamasaki, C.; Nishikawa, K.; Zeng, X.T.; Katayama, Y.; Natori, Y.; Komatsu, N.; Oda, T. Induction of cytokines by toxins that have an identical RNA N-glycosidase activity: Shiga toxin, ricin, and modeccin (2004), Biochim. Biophys. Acta, 1671, 44-50.
[Hartley 2004] Hartley, M.R.; Lord, J.M. Cytotoxic ribosome-inactivating lectins from plants (2004), Biochim. Biophys. Acta, 1701, 1-14.
[Kondo 2004] Kondo, T.; Kurihara, S.; Yoshikawa, T.; Mizukami, H. Effect of N- and C-terminal deletions on the RNA N-glycosidase activity and the antigenicity of karasurin-A, a ribosome-inactivating protein from Trichosanthes kirilowii var. japonica (2004), Biotechnol. Lett., 26, 1873-1878.
[Park 2004b] Park, J.S.; Hwang, D.J.; Lee, S.M.; Kim, Y.T.; Choi, S.B.; Cho, K.J. Ribosome-inactivating activity and cDNA cloning of antiviral protein isoforms of Chenopodium album (2004), Mol. Cells, 17, 73-80.
[Stirpe 2004] Stirpe, F. Ribosome-inactivating proteins (2004), Toxicon, 44, 371-383.
[Lubelli 2006] Lubelli, C.; Chatgilialoglu, A.; Bolognesi, A.; Strocchi, P.; Colombatti, M.; Stirpe, F. Detection of ricin and other ribosome-inactivating proteins by an immuno-polymerase chain reaction assay (2006), Anal. Biochem., 355, 102-109.
[Kondo 2007] Kondo, T.; Yoshikawa, T. Purification and characterization of abelesculin, a novel ribosome-inactivating protein from the mature seeds of Abelmoschus esculentus (2007), J. Nat. Med., 61, 170-174.
[Wong 2008] Wong, J.H.; Wang, H.X.; Ng, T.B. Marmorin, a new ribosome inactivating protein with antiproliferative and HIV-1 reverse transcriptase inhibitory activities from the mushroom Hypsizigus marmoreus (2008), Appl. Microbiol. Biotechnol., 81, 669-674.
[Choudhary 2008] Choudhary, N.; Kapoor, H.C.; Lodha, M.L. Cloning and expression of antiviral/ribosome-inactivating protein from Bougainvillea x buttiana (2008), J. Biosci., 33, 91-101.
[Tosi 2010] Tosi, G.; Fermani, S.; Falini, G.; Polito, L.; Bortolotti, M.; Bolognesi, A. Crystallization and preliminary X-ray diffraction data analysis of stenodactylin, a highly toxic type 2 ribosome-inactivating protein from Adenia stenodactyla (2010), Acta Crystallogr. Sect. F, 66, 51-53.
[Reyes 2010] Reyes, A.G.; Geukens, N.; Gutschoven, P.; De Graeve, S.; De Mot, R.; Mejia Alvarez, A.; Anne, J. Streptomyces coelicolor genome encodes a type I ribosome-inactivating protein (2010), Microbiology, 156, 3021-3030.
[Kawade 2009] Kawade, K.; Masuda, K. Transcriptional control of two ribosome-inactivating protein genes expressed in spinach (Spinacia oleracea) embryos (2009), Plant Physiol. Biochem., 47, 327-334.
[Raimo 1998] Raimo, G.; Arcucci, A.; Barbieri, L.; Valbonesi, P.; Masullo, M.; Stirpe, F.; Bocchini, V. The effect of ribosome-inactivating proteins on the ribosome from the hyperthermophilic archaeon Sulfolobus solfataricus (1998), Biochem. Mol. Biol. Int., 44, 665-672.
[Weng 2018] Weng, A. A novel adenine-releasing assay for ribosome-inactivating proteins (2018), J. Chromatogr. B Analyt. Technol. Biomed. Life Sci., 1072, 300-304 .
[Wei 2023] Wei, Z.; Yang, L.; Liu, W.; Xu, X.; Ran, M.; Jin, Y.; Sun, X. MAP30 and luffin-alpha Novel ribosome-inactivating proteins induce plant systemic resistance against plant viruses (2023), Pestic. Biochem. Physiol., 191, 105342.